Reaction: H2O + 2-Nitro-5-[(Phenylacetyl)amino]benzoic acid <-> Phenylacetic acid + 5-Amino-2-nitrobenzoic acid (SABIO-RK)
MetaNetX Reaction: MNXR133687

Escherichia coli: penicillin amidase (EC 3.5.1.11), pac (P06875). Source: Characterization of the beta-lactam binding site of penicillin acylase of Escherichia coli by structural and site-directed mutagenesis studies (PMID 11239085).
  2-Nitro-5-[(Phenylacetyl)amino]benzoic acid + H2O => Phenylacetic acid + 5-Amino-2-nitrobenzoic acid; recombinant; pH 7, 30 °C; Km(2-Nitro-5-[(Phenylacetyl)amino]benzoic acid) 1.13e-05 M, kcat/Km(2-Nitro-5-[(Phenylacetyl)amino]benzoic acid) 1.43e+06 M^-1 s^-1, kcat 16.2 s^-1
  H2O + 2-Nitro-5-[(Phenylacetyl)amino]benzoic acid => 5-Amino-2-nitrobenzoic acid + Phenylacetic acid
  2-Nitro-5-[(Phenylacetyl)amino]benzoic acid + H2O => 5-Amino-2-nitrobenzoic acid + Phenylacetic acid
Escherichia coli: penicillin amidase (EC 3.5.1.11), pac (P06875). Source: The role of hydrophobic active-site residues in substrate specificity and acyl transfer activity of penicillin acylase (PMID 11985586).
  H2O + 2-Nitro-5-[(Phenylacetyl)amino]benzoic acid => Phenylacetic acid + 5-Amino-2-nitrobenzoic acid; recombinant; pH 7, 30 °C; Km(2-Nitro-5-[(Phenylacetyl)amino]benzoic acid) 1.5e-05 M, Ki(Phenylacetic acid) 5e-05 M, kcat 16.2 s^-1, kcat/Km(2-Nitro-5-[(Phenylacetyl)amino]benzoic acid) 1.08e+06 M^-1 s^-1
  2-Nitro-5-[(Phenylacetyl)amino]benzoic acid + H2O => 5-Amino-2-nitrobenzoic acid + Phenylacetic acid
  H2O + 2-Nitro-5-[(Phenylacetyl)amino]benzoic acid => 5-Amino-2-nitrobenzoic acid + Phenylacetic acid
  H2O + 2-Nitro-5-[(Phenylacetyl)amino]benzoic acid => Phenylacetic acid + 5-Amino-2-nitrobenzoic acid
  2-Nitro-5-[(Phenylacetyl)amino]benzoic acid + H2O => Phenylacetic acid + 5-Amino-2-nitrobenzoic acid